Organism: Homo sapiens
Location: Nucleus
General function: Involved in zinc ion binding
Specific function: Transcriptional repressor. Binds specifically to GATA sequences and represses expression of GATA-regulated genes at selected sites and stages in vertebrate development
Domains: GATA (PF00320)

Associated metabolites:
Zinc

Gene Ontology:
Component: intracellular; cell part
Function: sequence-specific dna binding transcription factor activity; sequence-specific dna binding; cation binding; ion binding; dna binding; metal ion binding; nucleic acid binding; binding; transition metal ion binding; zinc ion binding
Process: regulation of macromolecule metabolic process; biological regulation; regulation of biological process; regulation of metabolic process; regulation of gene expression; regulation of transcription; regulation of transcription, dna-dependent

References:
PMID 14702039, PMID 15489334, PMID 17081983, PMID 19413330, PMID 16421571, PMID 10615131, PMID 10974077, PMID 12885770, PMID 17391059, PMID 11112658, PMID 11807863, PMID 14560312

Protein: Zinc finger transcription factor Trps1 (gene TRPS1, UniProt Q9UHF7, HMDBP10920, locus 8q24.12); also called Tricho-rhino-phalangeal syndrome type I protein, Zinc finger protein GC79